Pathway figure: Interaction between PI3K/Akt and Wnt signaling pathways mediates diverse cellular effects through downstream messengers
Paper: Caught in the Akt: Regulation of Wnt signaling in the intestine. Eric C. Anderson, et al. Gastroenterology. ;139(3):718-722. PMC3037729, F1
Candidate Homo sapiens genes, from OCR of the figure and alias matching: GSK3B, FOXO1, MTOR, CTNNB1
Candidate Mus musculus genes, from OCR of the figure and alias matching: Gsk3b, Foxo1, Mtor, Ctnnb1

Caption: Interaction between PI3K/Akt and Wnt signaling pathways mediates diverse cellular effects through downstream messengers. (A) PI3K/Akt pathway (left) is activated by binding of insulin or growth factors to the PI3K receptor. Activation of PI3K in turn activates AKT, eliciting a broad range of downstream signaling events. The canonical WNT pathway (right) is activated by the binding of WNT ligand to the Frizzled receptor, activating Disheveled and disrupting the GSK3β/Axin complex, stabilizing β-catenin which is then able to translocate to the nucleus and activate WNT target genes. These pathways converge both at the GSK3β node and at the level of β-catenin nuclear translocation. Additional points of interaction are possible as well. (B) In inflammatory bowel disease, the progression from inflammation to carcinoma progresses through a number of steps. Immune modulators (red) suppress inflammation and proliferation directly. PI3K and AKT inhibitors inhibit the growth of carcinomas. In this study, the PI3K inhibitor LY294002 was shown to inhibit inflammation and progression to dysplasia. Other PI3K and AKT inhibitors may also be useful in preventing inflammation and progression to dysplasia and carcinoma.
